MNXR162214: Phospholipase D (18:2(9Z,12Z)/20:4(5Z,8Z,11Z,14Z)) (phosphatidylethanolamine)

Reaction: 1-9,12-octadecadienoyl-2-5,8,11,14-eicosatetraenoyl-sn-glycerol-3-phosphate (MNXM1093568) + ethanolamine (MNXM218) = Phosphatidylethanolamine(18:2(9Z,12Z)/20:4(5Z,8Z,11Z,14Z)) (MNXM1093895) + H2O (WATER)
Not balanced or not checked.

The same reaction in each source database:
- BiGG PLDPE_LNA_ARA_c (Phospholipase D (18:2(9Z,12Z)/20:4(5Z,8Z,11Z,14Z)) (phosphatidylethanolamine)): Ethanolamine + H+ + 1-9,12-octadecadienoyl-2-5,8,11,14-eicosatetraenoyl-sn-glycerol-3-phosphate = H2O H2O + Phosphatidylethanolamine(18:2(9Z,12Z)/20:4(5Z,8Z,11Z,14Z))
